Relations of Homo sapiens CELF4 in Comparative Toxicogenomics Database, through Pathway Commons
Gene-to-gene relations here were derived automatically, often by joining two papers through a shared chemical. They need not mean that one gene acts on the other.

CELF4 has its expression controlled by NOG [PMID 27188386].
CELF4 is affected by 4,4'-sulfonyldiphenol [PMID 31601247]; Aflatoxin B2 alpha [PMID 30157460]; Arsenic [PMID 25304211]; CGP 52608 [PMID 28238834]; S-(1,2-dichlorovinyl)-L-cysteine [PMID 35811015]; aflatoxin B1 [PMID 27153756, 30157460]; aldehyde [PMID 25014914]; arsenite(3-) [PMID 23974009]; benzo[a]pyrene [PMID 27901495, 30157460]; benzo[e]pyrene [PMID 30157460]; bisphenol A [PMID 31601247]; butanal [PMID 26079696]; dorsomorphin [PMID 27188386]; entinostat [PMID 27188386]; fulvestrant [PMID 31601247]; methapyrilene [PMID 30157460]; methylmercury chloride [PMID 23179753]; paracetamol [PMID 22230336, 26690555]; pentanal [PMID 26079696]; propanal [PMID 26079696]; rotenone [PMID 29955902]; silicon dioxide [PMID 28425640]; triclosan [PMID 30510588]; valproic acid [PMID 24383497, 25979313, 26272509, 27188386, 28001369, 29154799]; vorinostat [PMID 27188386].
CELF4 is in a complex with RORA.